Pathway figure: CXCL3-induced signaling pathway in adipocytes
Paper: CXCL3 positively regulates adipogenic differentiation. Joji Kusuyama, et al. J Lipid Res. 2016 Oct;57(10):1806-1820. PMC5036360, Fig. 9
Automatic matches of the figure's words to Homo sapiens gene names (unchecked): CXCR2, CXCL3, FABP4

Caption: Schematic illustration of CXCL3-induced signaling pathway in adipocytes.
